Acaca: innate immunity interactions
Curated in InnateDB. Organism: Mus musculus.

Complex of 291 interactors (physical association; G3bp1 rna, Mug1 rna, Sepsecs rna, Kif24 rna, Rtn3 rna, Tmem210 rna, Bpifb5 rna, Bcas1 rna, Mamld1 rna, 4933411K16Rik rna, Mfge8 rna, Tead3 rna, Cope rna, P4htm rna, Dnttip1 rna, Rab11fip2 rna, Dnajc10 rna, Src rna, Fbxo28 rna, Fstl4 rna, Mrpl15 rna, Zc3h10 rna, Mob3b rna, Mt4 rna, Bdkrb1 rna, Hmox1 rna, 6030452D12Rik rna, Ubr3 rna, Ikbke rna, Ctnna1 rna, Dcaf7 rna, Kndc1 rna, Camk1g rna, Dcaf5 rna, Hira rna, Ranbp2 rna, Kpnb1 rna, Mink1 rna, BC025446 rna, 1700019G17Rik rna, Ddx17 rna, Taar9 rna, Pgf rna, Mapk8ip2 rna, Rps2 rna, Slc25a4 rna, Chid1 rna, Slc25a1 rna, Pycrl rna, Tmprss3 rna, Gm6460 rna, Draxin rna, Tnxb rna, Fus rna, Rangap1 rna, Stk17b rna, Gtpbp6 rna, Fgfr4 rna, Miox rna, 2310061C15Rik rna, Tnrc6c rna, Nlrc5 rna, Epn1 rna, Dlst rna, Neu1 rna, Asb13 rna, Rere rna, Luc7l2 rna, Srsf1 rna, Ccnc rna, Ebf4 rna, Chd4 rna, Mknk2 rna, Hadh rna, Scarf2 rna, 2310036O22Rik rna, Acsf2 rna, Cxcr4 rna, Ddi2 rna, Mtch2 rna, Zfp692 rna, Ifngr2 rna, March6 rna, Rundc3a rna, Snhg3 rna, Kpna2 rna, Sox15 rna, BC005537 rna, Hdac10 rna, Pcsk7 rna, Npm3 rna, Pfkl rna, Gabarap rna, Serpina10 rna, Ddx51 rna, Sdk2 rna, Csnk1g2 rna, Pi4ka rna, Rnf115 rna, Sumo3 rna, Gnpat rna, Masp2 rna, Tbrg4 rna, Vamp2 rna, Sdf2l1 rna, Alg9 rna, Cth rna, Parvg rna, Tssk5 rna, Sh3rf1 rna, Zranb2 rna, Sec24c rna, Recql5 rna, Psmd6 rna, Parl rna, Rsl24d1 rna, Rnf5 rna, Mdn1 rna, Rab4b rna, Rexo1 rna, Thumpd3 rna, Atp13a2 rna, Pou2af1 rna, Timm23 rna, Chd3 rna, Tmbim6 rna, Ifrd2 rna, Srsf5 rna, Gnas rna, Smg5 rna, Hnrnpab rna, Mal rna, Pex19 rna, Srpr rna, Rnf4 rna, Olfr1163 rna, Traf2 rna, Bap1 rna, Aspa rna, Shisa5 rna, Acaca rna, Ddx50 rna, Olfr684 rna, Rbx1 rna, Coq6 rna, Dtnb rna, Eif4g1 rna, Morc2a rna, Opn5 rna, Anapc2 rna, Lrrc33 rna, Rabggtb rna, Pdia6 rna, Tcf3 rna, Glt8d1 rna, Wdr61 rna, Inhbb rna, Adnp2 rna, Ilf3 rna, Ubp1 rna, Ranbp3 rna, R3hdm1 rna, Mcm7 rna, Xrn2 rna, Hiat1 rna, Mcm4 rna, Pa2g4 rna, P2rx4 rna, Dand5 rna, Slc29a1 rna, Elovl1 rna, Ccna2 rna, Rbm38 rna, Dtymk rna, Appbp2 rna, ORF61 rna, Mef2d rna, Mkrn1 rna, Tkt rna, Ddx49 rna, Dgkz rna, Amy1 rna, Nat10 rna, Ankzf1 rna, Cabin1 rna, Ptp4a2 rna, Lactb2 rna, Pml rna, Imp3 rna, Polr2d rna, Bst2 rna, Emd rna, 2010204K13Rik rna, D4Wsu53e rna, Lrrc71 rna, Rcl1 rna, Arhgap23 rna, Ahcy rna, Bhlhe40 rna, Cyb5r1 rna, Bag3 rna, Ivns1abp rna, Lphn1 rna, Ak2 rna, Spcs3 rna, Tug1 rna, Nedd8 rna, B4galt1 rna, Pitpnm2 rna, 2410001C21Rik rna, Actc1 rna, Rasal1 rna, Rnf123 rna, TDPOZ1 rna, 1300001I01Rik rna, Xrcc6bp1 rna, Rer1 rna, Cyb5b rna, Pcnp rna, Stmn1 rna, Nup62 rna, Gna11 rna, Ncapd2 rna, Dpp7 rna, Vipas39 rna, Arfgap1 rna, Cd72 rna, Mll2 rna, Klhdc2 rna, Mll3 rna, Rmnd1 rna, 2810008D09Rik rna, Wdr77 rna, Slc35c2 rna, Tlk2 rna, Pdcd6 rna, Irf3 rna, Rgl2 rna, Rrnad1 rna, Clk1 rna, BC005624 rna, Zcchc17 rna, Fermt3 rna, Dync1li1 rna, Ing4 rna, Ace rna, Mettl22 rna, Tef rna, Dnaja3 rna, Pafah1b3 rna, Pdcd11 rna, Atp2a1 rna, Sall1 rna, Ctsa rna, Atg4d rna, Rbm6 rna, Slc25a12 rna, Psmb7 rna, Dctn2 rna, Ino80 rna, Chtop rna, Fbxl3 rna, Bmi1 rna, Csnk1d rna, Arl1 rna, Clcn4-2 rna, Tuba3a rna, Oxct1 rna, Trim25 rna, Tbc1d23 rna, Pnp rna, Mbtd1 rna, Trim11 rna, Akt3 rna, Kif1c rna, Prpsap1 rna, Smap2 rna, Larp1 rna, Olfr456 rna, Supt4h1 rna, Spata2 rna, Uhrf1bp1l rna, Sae1 rna). rna immunoprecipitation, B cell, spleen, PMID 23553835
Complex of 9 interactors (physical association). pull down, B cell, B-lymphoma cell line, PMID 21186367